MNXR148431: R03875

Reaction: S-adenosyl-L-homocysteine + H(+) + Protein N6-methyl-L-lysine = S-adenosyl-L-methionine + Protein lysine
Mass and charge balanced.
Compounds:
- S-adenosyl-L-homocysteine (MNXM1102167; chebi:57856), C14H20N6O5S, charge 0, SMILES NC1=NC=NC2=C1N=CN2[C@@H]1O[C@H](CSCC[C@H]([NH3+])C(=O)[O-])[C@@H](O)[C@H]1O
- H(+) (MNXM1; mnx:PROTON), H, charge 1, SMILES [H+]
- Protein N6-methyl-L-lysine (MNXM741640; seedM:cpd12736), C8H16N3O2*2, charge 1, SMILES [*]NC(=O)[C@H](CCCC[NH2+]C)NC([*])=O
- S-adenosyl-L-methionine (MNXM1363767; chebi:59789), C15H23N6O5S, charge 1, SMILES C[S+](CC[C@H]([NH3+])C(=O)[O-])C[C@H]1O[C@@H](N2C=NC3=C2N=CN=C3N)[C@H](O)[C@@H]1O
- Protein lysine (MNXM729237; seedM:cpd12043), C7H14N3O2*2, charge 1, SMILES [*]NC(=O)[C@H](CCCC[NH3+])NC([*])=O
EC numbers: 2.1.1.43 (Transferred entry: 2.1.1.354); 2.1.1.59 ([cytochrome c]-lysine N-methyltransferase); 2.1.1.60 (calmodulin-lysine N-methyltransferase)

The same reaction in each source database:
- ModelSEED rxn06515 (R03875): S-Adenosyl-L-methionine + Protein lysine = S-Adenosyl-homocysteine + H+ + Protein N6-methyl-L-lysine
